Receptor: Slc6a14
Organism: Mus musculus
Protein name: Sodium- and chloride-dependent neutral and basic amino acid transporter B(0+)

Ligands in cell-cell communication lists:
- L-Glutamine: listed by MEBOCOST; metabolite transporter; PMID 26724577